KRT8P10 (Homo sapiens): relations recorded in Comparative Toxicogenomics Database

KRT8P10 is affected by perfluorooctane-1-sulfonic acid [PMID 27153767].